SEED subsystem: Autoinducer 2 (AI-2) transport and processing (lsrACDBFGE operon)

Quorum sensing is a process of chemical communication that bacteria use to assess cell population density and synchronize behavior on a community-wide scale. Communication is mediated by signal molecules called autoinducers. The LuxS autoinducer synthase produces 4,5-dihydroxy-2,3-pentanedione (DPD), the precursor to a set of interconverting molecules that are generically called autoinducer-2 (AI-2). In enteric bacteria, AI-2 production induces the assembly of a transport apparatus (called the LuxS regulated (Lsr) transporter) that internalizes endogenously produced AI-2 as well as AI-2 produced by other bacterial species.
AI-2 internalization is proposed to be a mechanism enteric bacteria employ to interfere with the signaling capabilities of neighboring species of bacteria.
Following internalization, the kinase LsrK phosphorylates carbon-5 of the open form of DPD. Phosphorylated DPD (P-DPD) binds specifically to the repressor of the lsr operon, LsrR, consistent with P-DPD being the inducer of the lsr operon. Subsequently, LsrG catalyzes the cleavage of P-DPD producing 2-phosphoglycolic acid. This series of chemical events is proposed to enable enteric bacteria to respond to the presence of competitor bacteria by sequestering and destroying AI-2, thereby eliminating the competitors' intercellular communication capabilities.

In S. enterica serovar Typhimurium the rapid disappearance of AI-2 is a consequence of its import by an ABC transporter designated the Lsr transporter (luxS regulated). The lsr operon contains seven genes, lsrACDBFGE, and its transcription is activated by AI-2. The first four genes, lsrACDB, encode components of the AI-2 tr. Adjacent to, but transcribed divergently from the lsr operon is lsrR, which encodes a repressor of lsr transcription, and lsrK, which encodes a kinase that phosphorylates intracellular AI-2 following import. Phosphorylation of internalized AI-2 is required for induction of transcription of the lsr operon, suggesting that phospho-AI-2 is the inducer of this system. It is postulated that phospho-AI-2 binds to the LsrR repressor and inactivates it and that this results in derepression of lsr transcription

AI-2 was initially identified for its control of the expression of bioluminescence in the marine bacterium Vibrio harveyi. Genetic and biochemical analyses of mutants defective in AI-2 production showed that AI-2 is made from S-adenosylmethionine, which is used as a methyl donor in a variety of cellular processes which yield S-adenosylhomocysteine. S-Adenosylhomocysteine is subsequently metabolized to adenine and S-ribosylhomocysteine. S-Ribosylhomocysteine is the substrate for LuxS, which cleaves it to produce homocysteine and 4,5-dihydroxy-2,3-pentanedione (DPD). DPD cyclizes spontaneously and undergoes further rearrangements to form AI-2. The structure of AI-2 bound to the V. harveyi AI-2 binding protein LuxP was determined, and the results showed that V. harveyi AI-2 is a furanosyl borate diester, indicating that borate adds to the hydrated cyclized DPD molecule.

In V. harveyi, AI-2 is bound by LuxP. This signals LuxQ to become a phosphatase, leading to LuxU and LuxO dephosphorylation, which allows LuxR expression and activation of the luciferase operon. (B) Uptake of AI-2 by the Lsr ABC transporter system in E. coli and Salmonella. The lsrACDBFGE genes are transcribed as an operon, while lsrK and lsrR are transcribed divergently. Once AI-2 is bound, it is transported into the cell through the Lsr ABC transporter, phosphorylated by LsrK, and is then thought to interact with LsrR and relieve repression of the lsr operon

=====REFERENCES:==========

1. Nicola C. Reading & Vanessa Sperandio. (2006) Quorum sensing: the many languages of bacteria. FEMS Microbiology Letters 254:1, 1–11. PMID: 16451172

2. Xavier KB, Miller ST, Lu W, Kim JH, Rabinowitz J, Pelczer I, Semmelhack MF, Bassler BL. PhosphorylatXavier KB, Bassler BL. Phosphorylation and processing of the quorum-sensing molecule autoinducer-2 in enteric bacteria. ACS Chem Biol. 2007 Feb 20;2(2):128-36. PMID: 17274596

3. Xavier KB, Bassler BL. Regulation of uptake and processing of the quorum-sensing autoinducer AI-2 in Escherichia coli. J Bacteriol. 2005 Jan;187(1):238-48. PMID: 15601708.

4. Walters, M., Sircili, M. P., Sperandio, V. (2006). AI-3 Synthesis Is Not Dependent on luxS in Escherichia coli.. J. Bacteriol. 188: 5668-5681

Literature:
Quorum sensing: the many languages of bacteria. Reading NC FEMS microbiology letters 2006 Jan, PMID 16451172
Phosphorylation and processing of the quorum-sensing molecule autoinducer-2 in enteric bacteria. Xavier KB ACS chemical biology 2007 Feb 20, PMID 17274596